Target: PTCHD4
Organism: Homo sapiens
Identifier: Q6ZW05
Protein name: Patched domain-containing protein 4

Regulation collected from pathway and interaction resources:
1. AR (Androgen receptor) regulates transcription of PTCHD4 [HTRIdb; PMID 20610535]

Intercellular roles and location: cell surface, receptor, transmembrane